Signalling family: IL4 signalling
Organism: Homo sapiens
Source: CellChatDB v2

Ligand -> receptor pairs (+ joins subunits):
1. IL3 -> IL3RA+CSF2RB (secreted signaling; KEGG: hsa04060)
2. IL5 -> IL5RA+CSF2RB (secreted signaling; KEGG: hsa04060)
3. CSF2 -> CSF2RA+CSF2RB (secreted signaling; KEGG: hsa04060)
4. IL4 -> IL4R (secreted signaling; KEGG: hsa04060)
5. IL4 -> IL4R+IL13RA1 (secreted signaling; KEGG: hsa04060)
6. IL4 -> IL4R+IL13RA2 (secreted signaling; KEGG: hsa04060)
7. IL13 -> IL4R+IL13RA1 (secreted signaling; KEGG: hsa04060)
8. IL13 -> IL4R+IL13RA2 (secreted signaling; KEGG: hsa04060)
9. IL13 -> IL13RA1 (secreted signaling; KEGG: hsa04060)
10. IL13 -> IL13RA2 (secreted signaling; KEGG: hsa04060)

Ligand-side genes: CSF2 (Granulocyte-macrophage colony-stimulating factor); IL13 (Interleukin-13); IL3 (Interleukin-3); IL4 (Interleukin-4); IL5 (Interleukin-5)
Receptor genes: CSF2RA (Granulocyte-macrophage colony-stimulating factor receptor subunit alpha); CSF2RB (Cytokine receptor common subunit beta); IL13RA1 (Interleukin-13 receptor subunit alpha-1); IL13RA2 (Interleukin-13 receptor subunit alpha-2); IL3RA (Interleukin-3 receptor subunit alpha); IL4R (Interleukin-4 receptor subunit alpha); IL5RA (Interleukin-5 receptor subunit alpha)